# C4a-C5a:*-C8y:C1b+O4a-C1b+O5a
KEGG reaction class RC03006 (atom-type changes at the reaction centre, the different atoms and the matched atoms)

[Substrate-product pairs]
* Succinate semialdehyde / 6-Hydroxy-3-succinoylpyridine

[Reactions]
* 6-Hydroxy-3-succinoylpyridine + 2 NADH + 2 H+ + Oxygen <=> 2,5-Dihydroxypyridine + Succinate semialdehyde + 2 NAD+ + H2O (R09472)
